SynGO synapse annotation of Rala
Organism: Rattus norvegicus
Type: Gene Ontology causal activity model
Rationale: Subcellular fractionation of rat brain indicates the presence of RalA in synaptosomes and synaptic membrane fractions. 18/01/2021 Dnyanada: The paper demonstrates the presence of RalA in PSD fractions (Fig S2F), however, the term "postsynaptic density" was not chosen due to a decrease in signal intensity observed as the fractions become PSD specific (Fig S2G; contrary to the pattern elicited by PSD95). The additional literature cited lie in favour that RalA is indeed a synaptic protein. Figure S2F shows enrichment of RalA in the synaptic membrane fraction (LP1) and was used as the basis for the ontology term. Figure 9C-D shows specificity of anti-RalA antibody by a reduced signal in RalA-/- brain extracts.. Experimental description: Figure Legend to Fig S2F: Distribution of RalBP1 and RalA in subcellular fractions of rat brains at P21 and 6 wk.
Gene products: Rala

Annotated activities:
1. activity of Rala [cell fractionation, immunodetection assay, qualitative western immunoblotting: PMID 19823667]
   occurs in: synaptic membrane [PMID 19823667]